Organism: Various betaproteobacteria
Source: RegPrecise 3
Regulator type: Transcription factor
Regulation mode: activator (repressor)
Genomes: Thiobacillus denitrificans (10 genes); Azoarcus sp. EbN1 (11 genes); Neisseria meningitidis MC58 (2 genes); Dechloromonas aromatica RCB (10 genes); Thauera sp. MZ1T (10 genes); Nitrosomonas europaea ATCC 19718 (8 genes); Chromobacterium violaceum ATCC 12472 (9 genes); Methylobacillus flagellatus KT (9 genes); Nitrosospira multiformis ATCC 25196 (10 genes); Methylophilales bacterium HTCC2181 (9 genes); Laribacter hongkongensis HLHK9 (9 genes); Methylotenera mobilis JLW8 (3 genes)
Most common sites: ATAGTTGACTAAAATACTCGGAAAT, ATAGTTGACTAAATTGCTAAGGTAA, ATAGTTGACTGAAATGCTCGGGAAT, ATTCCCGAGTATTCCACTCAGGTAT, GTAGTTGACCGATTTTGTCGGGTTA, ATAGTCGAGTGAAACGTTCGGGTAT

Regulated gene orthologs, most conserved first:
- iscR (Iron-sulfur cluster regulator IscR): 12 of 12 genomes (Tbd_1163, ebA6404, NMB1378, Daro_1948, Tmz1t_2207, NE1452, CV1095, Mfla_0810, Nmul_A0694, MB2181_02930, LHK_02866, Mmol_1671)
- iscS2 (Cysteine desulfurase (EC 2.8.1.7), IscS subfamily): 10 of 12 genomes (Tbd_1164, ebA6401, NMB1379, Daro_1950, Tmz1t_2205, CV1094, Mfla_0808, MB2181_02920, LHK_02865, Mmol_1673)
- iscA (Iron binding protein IscA for iron-sulfur cluster assembly): 10 of 12 genomes (Tbd_1166, ebB230, Daro_1952, Tmz1t_2203, NE1451, CV1092, Mfla_0806, Nmul_A0695, MB2181_02910, LHK_02863)
- iscU (Iron-sulfur cluster assembly scaffold protein IscU): 8 of 12 genomes (Tbd_1165, ebA6400, Daro_1951, Tmz1t_2204, CV1093, Mfla_0807, MB2181_02915, LHK_02864)
- hscB (Chaperone protein HscB): 8 of 12 genomes (Tbd_1167, ebA6397, Daro_1953, Tmz1t_2202, CV1091, Mfla_0805, MB2181_02905, LHK_02862)
- hscA (Chaperone protein HscA): 8 of 12 genomes (Tbd_1168, ebA6396, Daro_1954, Tmz1t_2201, CV1089, Mfla_0804, MB2181_02900, LHK_02861)
- fdx (ferredoxin, 2Fe-2S type, ISC system): 8 of 12 genomes (Tbd_1169, ebB229, Daro_1955, Tmz1t_2200, CV1088, Mfla_0803, MB2181_02895, LHK_02860)
- iscS1 (Cysteine desulfurase (EC 2.8.1.7), IscS subfamily): 7 of 12 genomes (ebA6402, Daro_1949, Tmz1t_2206, Mfla_0809, Nmul_A0675, MB2181_02925, Mmol_1672)
- cysE (Serine acetyltransferase (EC 2.3.1.30)): 6 of 12 genomes (Tbd_1162, ebA6405, Daro_1947, Tmz1t_2208, Mfla_0811, MB2181_02935)
- yfhJ (putative Fe-S cluster assembly protein): 6 of 12 genomes (Tbd_1170, ebA6395, Daro_1956, Tmz1t_2199, CV1087, LHK_02858)
- ydhD (Probable monothiol glutaredoxin ydhD): 2 of 12 genomes (Tbd_2499, ebA1175)
- sufB (Iron-sulfur cluster assembly protein SufB): 2 of 12 genomes (NE1450, Nmul_A0696)
- sufC (Iron-sulfur cluster assembly ATPase protein SufC): 2 of 12 genomes (NE1449, Nmul_A0697)
- sufD (Iron-sulfur cluster assembly protein SufD): 2 of 12 genomes (NE1448, Nmul_A0698)
- sufS (Cysteine desulfurase (EC 2.8.1.7), SufS subfamily): 2 of 12 genomes (NE1447, Nmul_A0699)
- sufE2 (Sulfur acceptor protein SufE for iron-sulfur cluster assembly): 2 of 12 genomes (NE1446, Nmul_A0700)
- sufE3 (Sulfur acceptor protein SufE for iron-sulfur cluster assembly): 2 of 12 genomes (NE1445, Nmul_A0701)

Regulog: IscR - Various betaproteobacteria
Biological process: Iron-sulfur cluster biogenesis
Effector: Iron-sulfur cluster redox state
Regulator family: Rrf2
